EC 6.3.1.12: D-aspartate ligase

Other names: Aslfm; D-aspartic acid-activating enzyme
Class: Ligases (EC 6.-.-.-) > Forming carbon-nitrogen bonds (EC 6.3.-.-) > Acid--ammonia (or amine) ligases (amide synthases) (EC 6.3.1.-)
Reaction catalysed:
- [beta-GlcNAc-(1->4)-Mur2Ac(oyl-L-Ala-gamma-D-Glu-L-Lys-D-Ala-D-Ala)](n) + n D-aspartate + n ATP = [beta-GlcNAc-(1->4)-Mur2Ac(oyl-L-Ala-gamma-D-Glu-6-N-(beta-D-Asp)-L-Lys-D-Ala-D-Ala)]n + n ADP + n phosphate + n H(+)
Rhea reactions: [beta-GlcNAc-(1->4)-Mur2Ac(oyl-L-Ala-gamma-D-Glu-L-Lys-D-Ala-D-Ala)](n) + n D-aspartate + n ATP = [beta-GlcNAc-(1->4)-Mur2Ac(oyl-L-Ala-gamma-D-Glu-6-N-(beta-D-Asp)-L-Lys-D-Ala-D-Ala)]n + n ADP + n phosphate + n H(+) (RHEA:10752)
Comments:
- Forms part of the peptidoglycan assembly pathway of Gram-positive bacteria grown in medium containing D-Asp.
- Normally, the side chains the acylate the 6-amino group of the L-lysine residue contain L-Ala-L-Ala but these amino acids are replaced by D-Asp when D-Asp is included in the medium.
- Hybrid chains containing L-Ala-D-Asp, L-Ala-L-Ala-D-Asp or D-Asp-L-Ala are not formed.
- Highly specific for D-aspartate, as L-aspartate, D-glutamate, D-alanine, D-iso-asparagine and D-malic acid are not substrates.
- In Enterococcus faecium, the substrate D-aspartate is produced by EC 5.1.1.13.
Cofactors recorded on its proteins: Mg(2+) (1)
Pathways recorded on its proteins:
- Cell wall biogenesis; peptidoglycan biosynthesis (1)

Swiss-Prot proteins (1 in 1 organisms):
- Enterococcus faecium (strain Aus0004): EFAU004_01690 (H8L902)
